# Keratosis palmoplantaris papulosa
Organism: Homo sapiens
Source: DisGeNet, disease

Members (2):
- AAGAB, COL14A1